Reaction: Ca2+ <-> Ca2+ (SABIO-RK)
MetaNetX Reaction: MNXR96436
Rhea Reaction: 29674 29673 29672 29671
MetaCyc Reaction: TRANS-RXN-144

Arabidopsis thaliana: enzyme, CAX1 (Q39253). Source: Mechanism of N-terminal autoinhibition in the Arabidopsis Ca(2+)/H(+) antiporter CAX1 (PMID 12006570).
  - Ca2+ => Ca2+; inhibited by CAX1-NRR peptide
Homo sapiens: enzyme, TRPM2 (O94759). Source: Inhibition of TRPM2 cation channels by N-(p-amylcinnamoyl)anthranilic acid (PMID 16604090).
  - Ca2+ => Ca2+; activated by H2O2; inhibited by N-(p-Amylcinnamoyl)anthranilic acid; rate law Inhibition; recombinant; pH 7.4, 37 °C; concentration(Ca2+) 0.002 M, Hill coefficient(N-(p-Amylcinnamoyl)anthranilic acid) 1.1, IC50(N-(p-Amylcinnamoyl)anthranilic acid) 1.7e-06 M, concentration(N-(p-Amylcinnamoyl)anthranilic acid) 1e-08 to 2e-05 M, concentration(H2O2) 0.005 M
Homo sapiens: enzyme, TRPM8 (Q7Z2W7). Source: Inhibition of TRPM2 cation channels by N-(p-amylcinnamoyl)anthranilic acid (PMID 16604090).
  - Ca2+ => Ca2+; activated by Menthol; inhibited by N-(p-Amylcinnamoyl)anthranilic acid; rate law Inhibition; recombinant; pH 7.4, 37 °C; concentration(N-(p-Amylcinnamoyl)anthranilic acid) 2e-08 to 3e-05 M, concentration(Ca2+) 0.003 M, Hill coefficient(N-(p-Amylcinnamoyl)anthranilic acid) 1.9, IC50(N-(p-Amylcinnamoyl)anthranilic acid) 3.9e-06 M
  - Ca2+ => Ca2+; activated by Menthol; inhibited by N-(p-Amylcinnamoyl)anthranilic acid; rate law Inhibition; recombinant; pH 7.4, 37 °C; concentration(N-(p-Amylcinnamoyl)anthranilic acid) 2e-08 to 3e-05 M, IC50(N-(p-Amylcinnamoyl)anthranilic acid) 5.4e-06 M, concentration(Ca2+) 0.003 M, Hill coefficient(N-(p-Amylcinnamoyl)anthranilic acid) 2.3, concentration(Menthol) 0.001 M
Homo sapiens: enzyme, TRPC6 (Q9Y210). Source: Inhibition of TRPM2 cation channels by N-(p-amylcinnamoyl)anthranilic acid (PMID 16604090).
  - Ca2+ => Ca2+; activated by Tetrafluoroaluminate Ion; inhibited by N-(p-Amylcinnamoyl)anthranilic acid; rate law Inhibition; recombinant; pH 7.2; concentration(Tetrafluoroaluminate Ion) 3e-05 M, concentration(N-(p-Amylcinnamoyl)anthranilic acid) 1e-06 to 5e-05 M, IC50(N-(p-Amylcinnamoyl)anthranilic acid) 2.3e-06 M, concentration(Ca2+) 0.0048 M, Hill coefficient(N-(p-Amylcinnamoyl)anthranilic acid) 1
Oryza sativa: enzyme. Source: Residues in internal repeats of the rice cation/H+ exchanger are involved in the transport and selection of cations (PMID 14561741).
  - Ca2+ => Ca2+; rate law Michaelis-Menten; pH 5.5, 30 °C; concentration(Ca2+) 0 to 0.2 M, Vmax 6.333e-08 mol s^-1 g^-1, Km(Ca2+) 9.5e-06 M
Also curated for: Arabidopsis thaliana EC - (PMID 12006570); Homo sapiens EC - (PMID 16604090); Oryza sativa EC - (PMID 14561741).